Caption: Biosynthetic pathway of 24-methyl and 24-ethyl sterols in higher plants. This study determined that ArDWF1 catalyzes the direct reduction of a Δ24(28) sterol (red arrow) as opposed to the typical two-step mechanism that includes double-bond migration. To simplify the discussion, all structures are depicted as having 3β-hydroxy-Δ5 nuclei. However, this does not necessarily mean that the reactions proceed as the nuclei structure.
Paper: Ajuga Δ24-Sterol Reductase Catalyzes the Direct Reductive Conversion of 24-Methylenecholesterol to Campesterol. Yuki Tsukagoshi, et al. J Biol Chem. 2016 Apr 8;291(15):8189-8198. PMC4825020, F1
Pathway figure: Biosynthetic pathway of 24-methyl and 24-ethyl sterols in higher plants
